Signalling family: Signaling by Reelin
Organism: Homo sapiens
Source: CellPhoneDB v5

Ligand -> receptor pairs (+ joins subunits):
1. RELN -> VLDLR (ligand-receptor)
2. RELN -> LRP8 (ligand-receptor)

Ligand-side genes: RELN (Reelin)
Receptor genes: LRP8 (Low-density lipoprotein receptor-related protein 8); VLDLR (Very low-density lipoprotein receptor)